Roles of RNA m2G, Cm, m5U, and ms2i6A methylation modifications in various diseases
The Rare RNA Methylations m²G, Cm, m⁵U and ms²i⁶A: Roles in Disease Pathogenesis and Emerging Therapeutic Implications. Keyu Wan, et al. Int J Med Sci. 2026;23(6). PMC13181387, F2

The roles of RNA m2G, Cm, m5U, and ms2i6A methylation modifications in various diseases. m²G: In colorectal cancer, concurrent loss of TRMT11 and THUMPD3 reduces m²G modification on tRNA, thereby regulating tumor cell proliferation. In hepatocellular carcinoma cells, breast cancer (BC) cells, and head and neck squamous cell carcinoma cells, ALKBH7 converts m22G to m²G, which in turn promotes tumor cell proliferation. In the context of retinal function, loss of THUMPD2 leads to a decrease in the m²G72 modification of U6 small nuclear RNA (U6 snRNA), thereby contributing to the development of age-related macular degeneration. ms²i⁶A: CDK5RAP1 converts i⁶A to ms²i⁶A, thereby attenuating the antitumor effect of i⁶A and maintaining the stem-like properties of glioma-initiating cells (GICs). In breast cancer, CDK5RAP1 deficiency activates the ROS/JNK signaling pathway, resulting in upregulation of the p53-mediated pro-apoptotic factors caspase-9 and caspase-3 and ultimately inducing apoptosis. m⁵U: Loss of the tRNA methyltransferase NSun2 reduces tRNA m⁵C modification and diminishes the production of tRF-1s, thereby weakening their interaction with TSR1, suppressing global protein synthesis, and ameliorating liver injury. Metabolomics studies have shown that m⁵U levels are significantly decreased in patients with hypertension, in the serum of breast cancer patients, and in individuals with HIV infection or systemic lupus erythematosus, whereas m⁵U levels are markedly elevated in breast cancer cells, ovarian cancer, NPH, coronary heart disease, and prostate cancer. Cm: In hepatitis C, the triphosphate form of Cm can inhibit the activity of the hepatitis C virus (HCV) RNA polymerase NS5B, thereby suppressing HCV replication and limiting disease progression. Metabolomics analyses indicate that Cm levels are significantly increased in patients with colorectal cancer and clear cell renal cell carcinoma, but markedly decreased in patients with breast cancer, esophageal squamous cell carcinoma, and diabetic retinopathy
